Compound: N-Methyl-N'-phenylurea compound
KEGG compound C22322

## Properties
* Formula: C8H8N2OR2

## Reactions
* N,N-Dimethyl-N'-phenylurea compound + Reduced ferredoxin + Oxygen + H+ <=> N-Methyl-N'-phenylurea compound + Oxidized ferredoxin + Formaldehyde + H2O (R12673, EC 1.14.15.38)

## Cross-references
* PubChem: 497619682
